Reaction: gamma-L-glutamyl-(2S)-2-aminobutanoate + glycine + ATP = H(+) + ADP + ophthalmate + phosphate
Mass and charge balanced.
Compounds:
- gamma-L-glutamyl-(2S)-2-aminobutanoate (MNXM164790; chebi:189406), C9H15N2O5, charge -1, SMILES CC[C@H](NC(=O)CC[C@H]([NH3+])C(=O)[O-])C(=O)[O-]
- glycine (MNXM29; chebi:57305), C2H5NO2, charge 0, SMILES [NH3+]CC(=O)[O-]
- ATP (MNXM3; chebi:30616), C10H12N5O13P3, charge -4, SMILES NC1=NC=NC2=C1N=CN2[C@@H]1O[C@H](COP(=O)([O-])OP(=O)([O-])OP(=O)([O-])[O-])[C@@H](O)[C@H]1O
- H(+) (MNXM1; mnx:PROTON), H, charge 1, SMILES [H+]
- ADP (MNXM40333; chebi:456216), C10H12N5O10P2, charge -3, SMILES NC1=NC=NC2=C1N=CN2[C@@H]1O[C@H](COP(=O)([O-])OP(=O)([O-])[O-])[C@@H](O)[C@H]1O
- ophthalmate (MNXM65600; chebi:189750), C11H18N3O6, charge -1, SMILES CC[C@H](NC(=O)CC[C@H]([NH3+])C(=O)[O-])C(=O)NCC(=O)[O-]
- phosphate (MNXM9; chebi:43474), HO4P, charge -2, SMILES [H]OP(=O)([O-])[O-]

The same reaction in each source database:
- KEGG: ATP + gamma-L-Glutamyl-L-2-aminobutyrate + Glycine <=> ADP + Orthophosphate + Ophthalmate
- MetaCyc: glycine + gamma-L-glutamyl-(S)-2-aminobutanoate + ATP => ophthalmate + ADP + phosphate + H+
- Rhea: gamma-L-glutamyl-(2S)-2-aminobutanoate + glycine + ATP = ophthalmate + ADP + phosphate + H(+)

Names: gamma-L-glutamyl-L-2-aminobutyrate:glycine ligase (ADP-forming); glutathione synthase
EC numbers: 6.3.2.3 (glutathione synthase)
Source identifiers: KEGG R10994, MetaCyc RXN-20401, Rhea 72075
MetaNetX MNXR114298
